AKR1C1 (Homo sapiens): relations recorded in Comparative Toxicogenomics Database
Gene-to-gene relations here were derived automatically, often by joining two papers through a shared chemical. They need not mean that one gene acts on the other.

AKR1C1 catalyses a step that follows the step catalysed by AKR1C3 [PMID 11995921, 12604236, 14672942, 19010312, 25463305]; AKR1D1 [PMID 7508385, 11158055, 11995921, 12543708, 12604236, 18624455]; CYP1A1 [PMID 19879933, 21910479]; CYP1B1 [PMID 19879933, 21910479]; CYP3A4 [PMID 2509067, 21910479]; SRD5A1 [PMID 2339109, 7382504, 10998348, 11995921, 12604236, 23183084 and 1 more]; TP53 [PMID 21910479, 29471073].
AKR1C1 changes the state of AHR [PMID 28186253, 36399404]; CXCL8 [PMID 19879285, 23458896, 30406992, 36399404]; IL5 [PMID 19879285, 36399404].
AKR1C1 controls consumption of 1,8-Dinitropyrene; 1-nitropyrene; 17beta-hydroxy-5alpha-androstan-3-one [PMID 14672942]; 3-Nitrobenzanthrone [PMID 30406992]; 3alpha-hydroxy-5beta-pregnan-20-one [PMID 11995921, 12604236]; 4-(N-nitrosomethylamino)-1-(3-pyridyl)butan-1-one [PMID 11306090]; 5-alpha-THDOC [PMID 12604236]; 5alpha-pregnane-3,20-dione [PMID 7382504, 10998348, 11995921, 12604236]; 9,10-phenanthroquinone [PMID 17950253, 21851338, 21910479, 23261716]; 9-cis-retinal [PMID 21851338]; Benzo[a]pyrene-7,8-diol [PMID 21910479]; Clofop [PMID 27599626]; benzo[a]pyrene-7,8-dione [PMID 21910479]; cyclopentanol [PMID 23261716]; cyclopentanone [PMID 23261716]; dydrogesterone [PMID 21182831]; oxcarbazepine [PMID 25063510]; progesterone [PMID 8486699, 11995921, 12604236, 16338060, 16962702, 22245609]; prostaglandin G2 [PMID 8573067]; tofacitinib [PMID 27117606].
AKR1C1 controls production of 1-Aminopyrene [PMID 36399404]; hydroxy steroid [PMID 14672942].
AKR1C1 has its expression controlled by INS [PMID 28628672]; NFE2L2 [PMID 22036727, 26275128, 31518892]; NOG [PMID 27188386]; PPARA [PMID 19710929]; PPARG [PMID 16197558]; SQSTM1 [PMID 31781319].
AKR1C1 has its state changed by ABCB1 [PMID 25728017, 28903495]; ABCC1 [PMID 12018890, 23052202, 26598702]; ALAD [PMID 16341691, 19515364, 20510440, 28903495, 30025905, 30081045]; ALDH2 [PMID 28212632, 28903495]; AQP9 [PMID 15336539, 16968895, 19100828, 23563754, 25953102, 26598702]; BACH1 [PMID 28903495, 36096218]; CSF3 [PMID 22940758, 26598702]; GCLM [PMID 25728017, 28903495]; GSTT1 [PMID 25728017, 28903495]; HECTD4 [PMID 28212632, 28903495]; MT2A [PMID 22005883, 28903495]; MYL2 [PMID 28212632, 28903495]; SLC11A2 [PMID 25483413, 28903495]; SLC2A1 [PMID 17064664, 26598702]; SLC4A7 [PMID 17687451, 28903495]; SLCO1B1 [PMID 8573067, 16534140, 22022402]; SLCO1B3 [PMID 8573067, 16534140]; STIM1 [PMID 24953315, 28903495]; SULT2A1 [PMID 8573067]; TRPC1 [PMID 24953315, 28903495]; VDR [PMID 19515364, 20692022, 23433214, 28903495].
AKR1C1 is affected by (-)-epigallocatechin 3-gallate [PMID 32512070]; (S)-naringenin; 1,10-phenanthroline [PMID 8573067, 12604236]; 1,7-phenanthroline [PMID 8573067]; 1-chloro-2,4-dinitrobenzene [PMID 20566472]; 17beta-estradiol [PMID 19619570]; 18alpha-glycyrrhetinic acid [PMID 12604236]; 2,3,7,8-tetrachlorodibenzodioxine [PMID 19619570, 21215274]; 2,3-dimethoxynaphthalene-1,4-dione [PMID 9973208]; 2-tert-butylhydroquinone [PMID 9973208, 30806763]; 3,3',5-triiodo-L-thyronine [PMID 15507505]; 3,4-dichloroaniline [PMID 24172598]; 3-isobutyl-1-methyl-7H-xanthine [PMID 28628672]; 3-methylcholanthrene [PMID 9973208]; 4,4'-sulfonyldiphenol [PMID 28628672, 34186270]; 4-hydroxybenzoic acid [PMID 27163852]; 4-hydroxyphenyl retinamide [PMID 16671099]; 4-phenylbutyric acid [PMID 14583596]; 5-fluorouracil [PMID 16584549]; 7-hydroxyflavone; Arsenic [PMID 36861143]; Arsenic Trioxide [PMID 25913414, 26598702]; Bandrowski's base [PMID 20566472]; Benzo[a]fluorene [PMID 17253728]; Benzo[b]fluorene [PMID 17253728].
AKR1C1 is affected by Benzo[k]fluoranthene [PMID 17253728]; Bisphenol B [PMID 34186270]; CGP 52608 [PMID 28238834]; Copper [PMID 20971185]; Dibenz[a,c]anthracene [PMID 17253728]; Indeno[1,2,3-cd]pyrene [PMID 17253728]; Lactic Acid [PMID 20566472, 30851411]; Medazepam [PMID 11995921, 12604236]; N-benzyloxycarbonyl-L-leucyl-L-leucyl-L-leucinal [PMID 21215737, 23165153]; NADP [PMID 23261716]; Paraoxon-methyl [PMID 19800895]; S-(1,2-dichlorovinyl)-L-cysteine [PMID 35811015]; Silver [PMID 22036727]; Tungsten carbide [PMID 20105288]; Vitamin D metabolite [PMID 30698894]; Zinc deficiency [PMID 18593933]; acetylsalicylic acid [PMID 19010312]; aflatoxin B1 [PMID 27153756]; alpha-hexylcinnamaldehyde [PMID 20566472]; amiodarone [PMID 21163907]; anthranilic acid [PMID 19007763]; arsenite(3-) [PMID 31781319]; astilbin [PMID 29471006]; avobenzone [PMID 31016361]; azathioprine [PMID 22623647].
AKR1C1 is affected by benzbromarone; benzo[a]pyrene [PMID 15735009, 16545412, 17253728, 17612574, 19800895, 20064835 and 5 more]; benzo[a]pyrene-7,8-dione [PMID 9973208]; benzo[b]fluoranthene [PMID 17253728]; benzoic acid [PMID 20566472]; beta-naphthoflavone [PMID 17253728, 32151702]; bexarotene [PMID 17178900]; bis(2-ethylhexyl) phthalate [PMID 28412506]; bisphenol A [PMID 30903817, 31601247, 34186270]; bisphenol F [PMID 34186270]; bortezomib [PMID 21215737, 25913414]; butyric acid [PMID 30439556]; cadmium atom [PMID 21172416, 29741670, 31738976]; cadmium sulfate [PMID 18654764]; calcitriol [PMID 12040012, 21592394]; celastrol [PMID 17010675]; chenodeoxycholic acid [PMID 27174168]; chrysene [PMID 17253728]; ciglitazone [PMID 16197558]; cinnamaldehyde [PMID 19524605]; cinnamyl alcohol [PMID 20566472]; cisplatin [PMID 23165153, 27392435, 29471006]; cloxazolam [PMID 12604236]; cobalt atom [PMID 20105288]; cobalt dichloride [PMID 18654764, 20105288].
AKR1C1 is affected by coniferyl aldehyde [PMID 26275128]; copper(II) sulfate [PMID 19549813]; crotonaldehyde [PMID 20471460]; cyclosporin A [PMID 25562108]; dexamethasone [PMID 25047013, 28628672]; diallyl trisulfide [PMID 34995734]; diazepam [PMID 11995921, 12604236]; dibenz[a,h]anthracene [PMID 17253728]; dibenzo[a,l]pyrene [PMID 17612574]; dibutyl phthalate [PMID 18214805]; dienogest [PMID 23183084]; dimethylarsinous acid [PMID 23487506]; diquat [PMID 21172416]; disulfiram [PMID 20566472]; diuron [PMID 24172598]; dorsomorphin [PMID 27188386]; dutasteride [PMID 16806904]; dydrogesterone [PMID 21182831, 23183084]; entinostat [PMID 27188386]; estazolam [PMID 11995921]; etacrynic acid [PMID 9973208]; ethyl methanesulfonate [PMID 23649840]; eugenol [PMID 20566472]; farnesol [PMID 30806763]; fenamic acid [PMID 19010312].
AKR1C1 is affected by flufenamic acid [PMID 8573067, 12604236, 14672942, 23933386]; flunitrazepam [PMID 11995921]; flurbiprofen [PMID 19010312]; gamma-linolenic acid [PMID 20664735]; gedunin [PMID 17010675]; geraniol [PMID 30806763]; glimepiride [PMID 26362498]; glipizide [PMID 26362498]; glyburide [PMID 26362498]; glycidyl methacrylate [PMID 36641056]; hexane [PMID 20566472]; hexestrol [PMID 8573067, 12604236]; hydrogen peroxide [PMID 9973208, 34581912]; ibuprofen [PMID 19010312]; indometacin [PMID 8573067, 12604236, 19010312, 28628672]; isoeugenol [PMID 20566472]; ivermectin [PMID 32959892]; lead diacetate [PMID 22839698]; lead(0) [PMID 28903495]; lead(II) chloride [PMID 18654764]; leflunomide [PMID 24136188, 28988120]; lipopolysaccharide [PMID 35811015]; lithocholic acid [PMID 8573067, 12604236]; malathion [PMID 16079077, 18214805]; meclofenamic acid [PMID 19010312, 26362498, 27163852, 37666442].
AKR1C1 is affected by medroxyprogesterone acetate [PMID 12604236, 18497975, 21182831, 23183084]; mefenamic acid [PMID 19010312]; menadione [PMID 20044591]; mercury dibromide [PMID 26272509, 27188386]; methyl methanesulfonate [PMID 23649840]; methyl salicylate [PMID 20566472]; methylarsonous acid [PMID 24625837]; methylmercury chloride [PMID 28001369]; naproxen [PMID 19010312]; nickel sulfate [PMID 20566472]; nitrazepam [PMID 11995921]; norethisterone [PMID 21182831]; ochratoxin A [PMID 19287073, 32905824]; octadecanoic acid [PMID 32347412]; octyl gallate [PMID 27163852]; p-chloromercuribenzoic acid [PMID 26272509, 27188386]; paracetamol [PMID 21420995, 26690555]; parathion-methyl [PMID 19800895]; perfluorooctanoic acid [PMID 23978341]; phenethyl caffeate [PMID 27163852]; phenolphthalein [PMID 12604236, 23933386]; phenylmercury acetate [PMID 26272509, 27188386]; pirinixic acid [PMID 19710929]; polycyclic arene [PMID 22579512]; progesterone [PMID 23183084].
AKR1C1 is affected by propan-2-ol [PMID 20566472]; pyrimidine [PMID 19007763]; quinolin-8-ol [PMID 21632981]; quinomethionate [PMID 15387888, 18214805]; reactive oxygen species [PMID 9973208, 19320734]; resorcinol [PMID 30806763]; ruthenium molecular entity [PMID 25446855]; salicylic acid [PMID 19010312, 23165153]; silicon dioxide [PMID 25895662]; simvastatin [PMID 17428261]; sodium arsenate [PMID 12727804]; sodium arsenite [PMID 19696165, 20886546, 25493608, 28595984, 29319823, 34032870]; sodium dodecyl sulfate [PMID 20566472]; sulforaphane [PMID 24383545, 25841332, 31518892, 31746589]; sulindac [PMID 19010312]; sulindac sulfide [PMID 16184548]; sunitinib [PMID 31533062]; tert-butyl hydroperoxide [PMID 15336504]; testosterone [PMID 21592394]; testosterone enanthate [PMID 17440010]; tetracene-5,12-dione [PMID 17253728]; tetraphene [PMID 17253728, 22236718]; trichostatin A [PMID 24935251, 26272509, 27188386]; triclosan [PMID 30510588]; tris(2-butoxyethyl) phosphate [PMID 29024780].
AKR1C1 is affected by urethane [PMID 28818685]; ursodeoxycholic acid [PMID 12604236]; valproic acid [PMID 23179753, 24383497, 26272509, 27188386, 28001369]; vorinostat [PMID 26272509, 27188386]; zomepirac [PMID 19010312].
AKR1C1 is in a complex with RORA.